# UDP-BacNAc4NAc biosynthesis, UDP-GlcNAc => UDP-BacNAc4NAc
KEGG module M01010
Class: Pathway modules > Glycan metabolism > Nucleotide sugar biosynthesis

Reaction steps:
1. UDP-N-acetyl-alpha-D-glucosamine => UDP-2-acetamido-4-dehydro-2,6-dideoxyglucose. UDP-N-acetyl-alpha-D-glucosamine <=> UDP-2-acetamido-4-dehydro-2,6-dideoxyglucose + H2O (R10266, EC 4.2.1.135); catalysed by UDP-N-acetylglucosamine 4,6-dehydratase (pglF, K15912).
2. UDP-2-acetamido-4-dehydro-2,6-dideoxyglucose => UDP-2-acetamido-4-amino-2,4,6-trideoxy-alpha-D-glucose. UDP-2-acetamido-4-amino-2,4,6-trideoxy-alpha-D-glucose + 2-Oxoglutarate <=> UDP-2-acetamido-4-dehydro-2,6-dideoxyglucose + L-Glutamate (R04529, EC 2.6.1.34); catalysed by UDP-N-acetylbacillosamine transaminase (pglE, K15910).
3. UDP-2-acetamido-4-amino-2,4,6-trideoxy-alpha-D-glucose => UDP-N,N'-diacetylbacillosamine. UDP-2-acetamido-4-amino-2,4,6-trideoxy-alpha-D-glucose + Acetyl-CoA <=> UDP-N,N'-diacetylbacillosamine + CoA (R10099, EC 2.3.1.203); catalysed by UDP-N-acetylbacillosamine N-acetyltransferase (pglD, K15913).

Required orthologs, block by block:
1. UDP-N-acetylglucosamine 4,6-dehydratase (pglF, K15912)
2. UDP-N-acetylbacillosamine transaminase (pglE, K15910)
3. UDP-N-acetylbacillosamine N-acetyltransferase (pglD, K15913)

Logical definition:
K15912 K15910 K15913

Organisms with the complete set:
87 genomes: Bacteria 87
Including Hydrocurvibacter mobilis, Campylobacter jejuni subsp. jejuni NCTC 11168 = ATCC 700819, Campylobacter jejuni subsp. jejuni NCTC 11168-BN148, Campylobacter jejuni subsp. jejuni 81-176, Campylobacter jejuni subsp. jejuni 81116, Campylobacter jejuni subsp. jejuni ICDCCJ07001

Pathways:
O-Antigen nucleotide sugar biosynthesis (map00541)
Metabolic pathways (map01100)
Biosynthesis of nucleotide sugars (map01250)

Reaction modules:
RM043  Transamination and N-acetylation in deoxysugar biosynthesis

References:
Olivier NB et al. In vitro biosynthesis of UDP-N,N'-diacetylbacillosamine by enzymes of the Campylobacter jejuni general protein glycosylation system. Biochemistry 45:13659-69 (2006) doi:10.1021/bi061456h
